# The Cadmium Resistance (CadD) Family (TC 2.A.77)

Transporter Classification Database family. Class 2: Electrochemical Potential-driven Transporters; subclass 2.A: Porters (uniporters, symporters, antiporters). Superfamily: LysE Superfamily.

Many currently sequenced proteins comprise the CadD family. Two are close orthologues in two Staphylococcus species that have been reported to function in cadmium resistance, a fourth has been reported to possibly function in quaternary ammonium ion export, and the fourth is a distant ORF in Staphylococcus aureus. These proteins are found in Gram-positive bacteria. Their mode of energy coupling has not been investigated, but a proton antiport mechanism is probable. This family is distantly related to members of the LysE family (TC #2.A.75) and the RhtB family (TC #2.A.76). These three families, which together initially comprised the LysE superfamily, all consist of proteins of similar sizes (about 200 residues) and topologies (6 putative transmembrane α-helical segments, TMSs; 5 experimentally determined TMSs). The superfamily has since been expanded. Bacterial responses and their mechanisms of bacterial metallogenic detoxification under high concentrations of heavy metals have been studied (Li et al. 2022).

The probable reaction catalyzed by these proteins is:

Cationic compound (in) + nH+ (out) Cationic compound (out) + nH+ (in)